PrnA, Tryptophan 7-halogenase (MITE MITE0000463; uniprot P95480, genpept AAB97504.1)

Organism: Pseudomonas chlororaphis
Cluster: pyrrolnitrin (MIBiG BGC0000924)
Cofactors: FAD
Catalyzes chlorination of tryptophan at C7 position to yield 7-chloro-L-tryptophan in pyrrolnitrin biosynthesis

Reaction 1: halogenation. Chlorination of tryptophan at C7 position to yield 7-chloro-L-tryptophan in pyrrolnitrin biosynthesis
  [NH3+][C@H](Cc1c[nH]c2ccccc12)C(=O)[O-] => [NH3+][C@H](Cc1c[nH]c2c(Cl)cccc12)C(=O)[O-] (Chlorination of tryptophan at C7 position to yield 7-chloro-L-tryptophan in pyrrolnitrin biosynthesis) [intermediate]
  reaction SMARTS: [#6:1]1:[#6:6]2:[#6:9](-[#6:10]-[#6@@:11](\[#7;+:14])-[#6:12](-[#8;-:13])=[#8:15]):[#6:8]:[#7:7]:[#6:5]:2:[#6:4]:[#6:3]:[#6:2]:1>>[#6:1]1:[#6:6]2:[#6:9](-[#6:10]-[#6@@:11](\[#7;+:14])-[#6:12](-[#8;-:13])=[#8:15]):[#6:8]:[#7:7]:[#6:5]:2:[#6:4](-[Cl]):[#6:3]:[#6:2]:1
  EC 1.14.19.9
  evidence: In vitro assay; doi:10.1126/science.1116510

References: doi:10.1126/science.1116510